Sulfatide metabolic pathway.Notes: The figure shows the biosynthetic pathways of sulfatide, the sphingolipid that accumulates during metachromatic leukodystrophy MLD
Developing therapeutic approaches for metachromatic leukodystrophy. Shilpa A Patil, et al. Drug Des Devel Ther. 2013;7:729-745. PMC3743609, F1

Sulfatide metabolic pathway.Notes: The figure shows the biosynthetic pathways of sulfatide, the sphingolipid that accumulates during metachromatic leukodystrophy MLD. The specific enzymes described in each step of the pathway are in italics. The rounded boxes depict the products or substrates of the reactions. The green shaded square shapes show different therapeutic approaches for MLD treatment. Two current substrate reduction therapies for another lysosomal disease (Gaucher disease) are also shown: N-Butyldeoxynojirimycin (NB-DNJ) miglustat (Zavesca®, Actelion Pharmaceuticals Ltd, Allschwil, Switzerland), and eliglustat tartrate. Both of these small molecules competitively inhibit ceramide glucosyltransferase.Abbreviations: ASA, arylsulfatase A; EET, enzyme enhancement therapy; ERT, enzyme replacement therapy; Gal, galactose; HSCT, hematopoietic stem cell transplantation; Glc, glucose; SGal-Glc-cer, sulfo-galactose-glucosylceramide; MLD, metachromatic leukodystrophy; SRT, substrate reduction therapy.

Text mining of the figure suggests these Homo sapiens genes: ELF3
